MNXR94833: 3,4-Dihydroxyphenylethyleneglycol NAD+ oxidoreductase

Reaction: NADH + (R)-3,4-dihydroxymandelaldehyde + H(+) = (R)-3,4-dihydroxyphenylethyleneglycol + NAD(+)
Mass and charge balanced.
Compounds:
- NADH (MNXM10; chebi:57945), C21H27N7O14P2, charge -2, SMILES NC(=O)C1=CN([C@@H]2O[C@H](COP(=O)([O-])OP(=O)([O-])OC[C@H]3O[C@@H](N4C=NC5=C4N=CN=C5N)[C@H](O)[C@@H]3O)[C@@H](O)[C@H]2O)C=CC1
- (R)-3,4-dihydroxymandelaldehyde (MNXM1633; chebi:180943), C8H8O4, charge 0, SMILES O=C[C@H](O)C1=CC(O)=C(O)C=C1
- H(+) (MNXM1; mnx:PROTON), H, charge 1, SMILES [H+]
- (R)-3,4-dihydroxyphenylethyleneglycol (MNXM2931; chebi:182967), C8H10O4, charge 0, SMILES OC[C@H](O)C1=CC(O)=C(O)C=C1
- NAD(+) (MNXM8; chebi:57540), C21H26N7O14P2, charge -1, SMILES NC(=O)C1=CC=C[N+]([C@@H]2O[C@H](COP(=O)([O-])OP(=O)([O-])OC[C@H]3O[C@@H](N4C=NC5=C4N=CN=C5N)[C@H](O)[C@@H]3O)[C@@H](O)[C@H]2O)=C1
EC numbers: 1.1.1.1 (alcohol dehydrogenase)

The same reaction in each source database:
- BiGG 34DHOXPEGOX (3,4-Dihydroxyphenylethyleneglycol NAD+ oxidoreductase): Nicotinamide adenine dinucleotide + 3,4-Dihydroxyphenylethyleneglycol = H+ + Nicotinamide adenine dinucleotide - reduced + 3,4-Dihydroxymandelaldehyde
- KEGG R04880 (3,4-dihydroxyphenylethyleneglycol:NAD+ oxidoreductase): 3,4-Dihydroxyphenylethyleneglycol + NAD+ <=> 3,4-Dihydroxymandelaldehyde + NADH + H+
- MetaCyc RXN-10911 (3,4-dihydroxyphenylglycol dehydrogenase): (R)-3,4-dihydroxyphenylglycol + NAD+ <= 3,4-dihydroxyphenylglycolaldehyde + NADH + H+
- Rhea 31147: 3,4-dihydroxyphenylethyleneglycol + NAD(+) = 3,4-dihydroxymandelaldehyde + NADH + H(+)
- ModelSEED rxn03333 (3,4-dihydroxyphenylethyleneglycol:NAD+ oxidoreductase; 3,4-Dihydroxyphenylethyleneglycol:NAD+ oxidoreductase; 3,4-dihydroxyphenylglycolaldehyde reductase; R04880): NAD + 3,4-Dihydroxyphenylethyleneglycol = NADH + H+ + 3,4-Dihydroxymandelaldehyde
- ModelSEED rxn38315 (3,4-dihydroxyphenylglycolaldehyde reductase; 3,4-Dihydroxyphenylethyleneglycol:NAD+ oxidoreductase; 3,4-dihydroxyphenylethyleneglycol:NAD+ oxidoreductase; RXN-10911.d): NADH + H+ + 3,4-Dihydroxymandelaldehyde = NAD + 3,4-Dihydroxyphenylethyleneglycol
- ModelSEED rxn38316 (3,4-dihydroxyphenylglycolaldehyde reductase; 3,4-Dihydroxyphenylethyleneglycol:NAD+ oxidoreductase; 3,4-dihydroxyphenylethyleneglycol:NAD+ oxidoreductase; RXN-10911.e): NADH + H+ + 3,4-Dihydroxymandelaldehyde = NAD + 3,4-Dihydroxyphenylethyleneglycol
- ModelSEED rxn38317 (3,4-dihydroxyphenylglycolaldehyde reductase; 3,4-Dihydroxyphenylethyleneglycol:NAD+ oxidoreductase; 3,4-dihydroxyphenylethyleneglycol:NAD+ oxidoreductase; RXN-10911.m): NADH + H+ + 3,4-Dihydroxymandelaldehyde = NAD + 3,4-Dihydroxyphenylethyleneglycol
- ModelSEED rxn38318 (3,4-dihydroxyphenylglycolaldehyde reductase; 3,4-Dihydroxyphenylethyleneglycol:NAD+ oxidoreductase; 3,4-dihydroxyphenylethyleneglycol:NAD+ oxidoreductase; RXN-10911.n): NADH + H+ + 3,4-Dihydroxymandelaldehyde = NAD + 3,4-Dihydroxyphenylethyleneglycol
- VMH 34DHOXPEGOX: h + Nicotinamide adenine dinucleotide - reduced + 3,4-Dihydroxymandelaldehyde => Nicotinamide adenine dinucleotide + 3,4-Dihydroxyphenylethyleneglycol
